Caption: Key components of the canonical insulin signaling pathway. Upon insulin binding, the insulin receptor is activated, leading to the phosphorylation of IRS (insulin receptor substrate), which then engages the PI3K/AKT signaling pathway. This pathway subsequently activates several downstream effectors, including mTORC1 and GLUT4. mTORC1 mediates processes such as protein synthesis and lipid synthesis, while also inhibiting lipolysis. Simultaneously, GLUT4 translocates to the cell membrane, facilitating glucose uptake, and the pathway promotes glycogen synthesis
Paper: Experimental cell models of insulin resistance: overview and appraisal. Ying Yang, et al. Front Endocrinol (Lausanne). 2024;15(NA). PMC11693592, F2
Pathway figure: Key components of the canonical insulin signaling pathway
